RHEA:69356: hypobromite + L-tyrosyl-[protein] + H(+) = 3-bromo-L-tyrosyl-[protein] + H2O

Left side:
- hypobromite: CHEBI:29250; formula BrO, charge -1; SMILES [O-]Br
- L-tyrosyl-[protein]: GENERIC:10136; reactive part L-tyrosine residue (CHEBI:46858)
- H(+) [hydron]: CHEBI:15378; formula H, charge 1; SMILES [H+]
Right side:
- 3-bromo-L-tyrosyl-[protein]: GENERIC:17686; reactive part 3-bromo-L-tyrosine residue (CHEBI:183512)
- H2O [water]: CHEBI:15377; formula H2O, charge 0; SMILES O
Reaction SMILES (left to right): [O-]Br.*N[C@@H](CC1=CC=C(O)C=C1)C(*)=O.[H+]>>*N[C@@H](CC1=CC=C(O)C(Br)=C1)C(*)=O.[H]O[H]
Status: approved, chemically balanced.
Comment: RHEA:69356 part of RHEA:69360 This reaction can occur spontaneously.

Enzymes curated in Swiss-Prot (7 proteins, 6 organisms):
- Homo sapiens (Human): PXDN, Peroxidasin homolog (Q92626; physiological direction left-to-right; experimental; PMID:32571911)
- Mus musculus (Mouse): Pxdn, Peroxidasin homolog (Q3UQ28; physiological direction left-to-right; experimental; PMID:32571911, PMID:32675287)
- Caenorhabditis briggsae: pxn-1, Peroxidasin homolog (A8WQH2; physiological direction left-to-right; by similarity)
- Caenorhabditis elegans: pxn-2, Peroxidasin homolog pxn-2 (G5EG78; physiological direction left-to-right; by similarity); pxn-1, Peroxidasin homolog pxn-1 (Q1ENI8; physiological direction left-to-right; by similarity)
- Drosophila melanogaster (Fruit fly): Pxn, Peroxidasin (Q9VZZ4; physiological direction left-to-right; by similarity)
- Xenopus tropicalis (Western clawed frog) (Silurana tropicalis): pxdn, Peroxidasin (A4IGL7; physiological direction left-to-right; by similarity)

Literature: PMID:32571911
